Organism: Mycobacterium tuberculosis (strain ATCC 25177 / H37Ra)

Sub-pathway: CoA from (R)-pantothenate
Step 1 of 5: Pantothenate kinase, gene coaA (MRA_1103), UniProt A5U1D9, EC 2.7.1.33
  (R)-pantothenate + ATP = (R)-4'-phosphopantothenate + ADP + H(+) [RHEA:16373]
  Location: Cytoplasm
  Evidence for the pathway: by sequence model
Step 1 of 5: Type III pantothenate kinase, gene coaX (MRA_3639), UniProt A5U8S5, EC 2.7.1.33
  (R)-pantothenate + ATP = (R)-4'-phosphopantothenate + ADP + H(+) [RHEA:16373]
  Cofactors: NH4(+), K(+)
  Location: Cytoplasm
  Evidence for the pathway: by sequence model
Step 4 of 5: Phosphopantetheine adenylyltransferase, gene coaD (MRA_2993), UniProt A5U6X4, EC 2.7.7.3
  (R)-4'-phosphopantetheine + ATP + H(+) = 3'-dephospho-CoA + diphosphate [RHEA:19801]
  Cofactors: Mg(2+)
  Location: Cytoplasm
  Evidence for the pathway: by sequence model

Pathway: coenzyme A biosynthesis (cofactor biosynthesis) in Mycobacterium tuberculosis (strain ATCC 25177 / H37Ra).
